Brain Tregs in the non-early stages of stroke (after 5–7 days post-stroke)
Regulatory T cells in stroke inflammation: Therapeutic perspectives. Ziyi Sun, et al. Neural Regen Res. 2026 Jun;21(6). PMC13211801, F4

Mechanism of brain Tregs in the non-early stages of stroke (after 5–7 days post-stroke).In the later stages, Tregs infiltrate the brain via the CCR6/CCL20 and CCR8/CCL1 pathways. Treg-induced IL-10 suppresses pro-inflammatory cytokines, such as TNF-α and IFN-γ. Tregs also promote the polarization of microglia towards the M2 subtype. Additionally, Tregs stimulate oligodendrocyte proliferation, aiding in white matter repair. They help curb excessive astrogliosis, thereby facilitating neurorepair. Created with BioRender.com. CCL1: C–C motif chemokine ligand 1; CCL20: C–C motif chemokine ligand 20; CCR6: C–C Chemokine receptor type 6; CCR8: C–C chemokine receptor type 8; IL-10: interleukin-10; IFN-γ: interferon gamma; M2: macrophage subtype 2; Tregs: regulatory T cells; TNF-α: tumor necrosis factor alpha

Possible Homo sapiens genes, matched automatically to the figure's text: CCL20, CCR8, CCR6, CCL1
